Curated chemical-gene interactions, Comparative Toxicogenomics Database
Organism: Cavia porcellus

The compound results in increased expression of protein:
- AK1, AP2M1, CALB2, CCT7, CYC1, DDB1, DYNLL2, GNAO1, GOT1, H1-6, H2AZ1, HSPD1, NME1, PDHB, PFN2, RAB7A, RAD21, RPL8, SEPTIN5, SLC1A3, SLC25A6, STXBP1, UBC, YWHAB, YWHAQ (PMID 25842371)

The compound results in decreased expression of protein:
- CDC37, GAPDH, GDI2, GFAP, HSP90AB1, LGALS1, MBP, NSF, PLP1, PPP2R1A, PYGM, S100B, TUBA1B, TUBB3, TUBB4A, TUBB4B, VAMP3 (PMID 25842371)

The compound results in decreased activity of protein:
- ACHE, BCHE (PMID 15888665)
- PNPLA6 (PMID 33253782)

Interactions in context:
- asoxime chloride inhibits the reaction [the compound results in decreased activity of ACHE protein] (PMID 19778239, 20156534, 22230262)
- [Atropine co-treated with Obidoxime Chloride] inhibits the reaction [the compound results in decreased activity of ACHE protein] (PMID 31954867)
- [Atropine co-treated with pralidoxime co-treated with Obidoxime Chloride] inhibits the reaction [the compound results in decreased activity of ACHE protein] (PMID 31954867)
- [Atropine co-treated with pralidoxime] inhibits the reaction [the compound results in decreased activity of ACHE protein] (PMID 31954867)
- [Galantamine results in decreased activity of ACHE protein] which results in decreased susceptibility to the compound (PMID 16914529)
- isonitrosoacetone inhibits the reaction [the compound results in decreased activity of ACHE protein] (PMID 20230808)
- N,N'-monomethylenebis(pyridiniumaldoxime) inhibits the reaction [the compound results in decreased activity of ACHE protein] (PMID 19778239, 20433814)
- Obidoxime Chloride inhibits the reaction [the compound results in decreased activity of ACHE protein] (PMID 20156534, 22230262)
- pralidoxime inhibits the reaction [the compound results in decreased activity of ACHE protein] (PMID 19778239, 20433814)
- SAD-128 affects the reaction [the compound results in decreased activity of ACHE protein] (PMID 19778239)
- Trimedoxime inhibits the reaction [the compound results in decreased activity of ACHE protein] (PMID 19778239)
- [Atropine co-treated with Obidoxime Chloride] inhibits the reaction [the compound results in decreased activity of BCHE protein] (PMID 30217478, 31954867)
- [Atropine co-treated with pralidoxime co-treated with Obidoxime Chloride] inhibits the reaction [the compound results in decreased activity of BCHE protein] (PMID 31954867)
- [Atropine co-treated with pralidoxime] inhibits the reaction [the compound results in decreased activity of BCHE protein] (PMID 31954867)

Effects on cell and tissue processes:
- the compound results in decreased associative learning (PMID 33253782)
- the compound results in decreased phospholipid homeostasis, in Hippocampus (PMID 33253782)
- [the compound results in decreased phospholipid homeostasis] which affects the abundance of Phosphatidylglycerols, in Hippocampus (PMID 33253782)
- [the compound results in decreased phospholipid homeostasis] which affects the abundance of Phosphatidylinositols, in Hippocampus (PMID 33253782)
- [the compound results in decreased phospholipid homeostasis] which results in decreased abundance of phosphatidylethanolamine, in Hippocampus (PMID 33253782)
- [the compound results in decreased phospholipid homeostasis] which results in increased abundance of lysophosphatidylethanolamine, in Hippocampus (PMID 33253782)
- [the compound results in decreased phospholipid homeostasis] which results in increased abundance of Phosphatidic Acids, in Hippocampus (PMID 33253782)
- [the compound results in decreased phospholipid homeostasis] which results in increased abundance of Phosphatidylcholines, in Hippocampus (PMID 33253782)
- the compound affects sphingolipid metabolic process, in Hippocampus (PMID 33253782)
- [the compound affects sphingolipid metabolic process] which results in decreased abundance of dihydrosphingosine 1-phosphate, in Hippocampus (PMID 33253782)
- [the compound affects sphingolipid metabolic process] which results in decreased abundance of phytosphingosine, in Hippocampus (PMID 33253782)
- [the compound affects sphingolipid metabolic process] which results in decreased abundance of safingol, in Hippocampus (PMID 33253782)

Compound: Sarin (MeSH D012524)
